Type: complex
Organism: Homo sapiens

Targets:
[this complex] up-regulates the activity of PAK2 by phosphorylation at Thr169, Thr134. PMID 32483448
[this complex] up-regulates the activity of POLR2A by phosphorylation at Ser1941, Ser1875, Ser1665, Ser1861, Ser1931, Ser1623, Ser1721, Ser1889, Ser1948, Ser1714, Ser1882, Ser1693, Ser1735, Ser1651, Ser1910, Ser1917, Ser1878, Ser1868, Ser1672, Ser1896, Ser1644, Ser1763, Ser1784, Ser1616, Ser1924. PMID 32917631

Regulator: CyclinK/CDK12
Identifier: SIGNOR-C37
Members: CCNK, CDK12